1,2-bis(2-aminophenoxy)ethane N,N,N',N'-tetraacetic acid acetoxymethyl ester (part 1 of 2)
Homo sapiens, Comparative Toxicogenomics Database, MeSH C070379

1,2-bis(2-aminophenoxy)ethane N,N,N',N'-tetraacetic acid acetoxymethyl ester results in decreased phosphorylation of protein:
- AKT1 (PMID 28634229)

1,2-bis(2-aminophenoxy)ethane N,N,N',N'-tetraacetic acid acetoxymethyl ester results in increased expression of mRNA:
- HSPA5 (PMID 25324550)

1,2-bis(2-aminophenoxy)ethane N,N,N',N'-tetraacetic acid acetoxymethyl ester results in increased expression of protein:
- HSPA5 (PMID 25324550)

1,2-bis(2-aminophenoxy)ethane N,N,N',N'-tetraacetic acid acetoxymethyl ester results in decreased activity of protein:
- SCT (PMID 10880878)

1,2-bis(2-aminophenoxy)ethane N,N,N',N'-tetraacetic acid acetoxymethyl ester results in increased splicing of mRNA:
- XBP1 (PMID 25324550)

Interactions in context:
- 1,2-bis(2-aminophenoxy)ethane N,N,N',N'-tetraacetic acid acetoxymethyl ester inhibits the reaction [caryophyllene results in increased phosphorylation of ACACA protein] (PMID 27234712)
- 1,2-bis(2-aminophenoxy)ethane N,N,N',N'-tetraacetic acid acetoxymethyl ester inhibits the reaction [P2RY1 protein results in increased phosphorylation of and results in increased activity of AKT1 protein] (PMID 16236484)
- 1,2-bis(2-aminophenoxy)ethane N,N,N',N'-tetraacetic acid acetoxymethyl ester inhibits the reaction [rutacarpine results in increased phosphorylation of AKT1 protein] (PMID 28025122)
- 1,2-bis(2-aminophenoxy)ethane N,N,N',N'-tetraacetic acid acetoxymethyl ester inhibits the reaction [Clioquinol results in decreased expression of ATP2A2 mRNA] (PMID 33511738)
- 1,2-bis(2-aminophenoxy)ethane N,N,N',N'-tetraacetic acid acetoxymethyl ester inhibits the reaction [Clioquinol results in decreased expression of ATP2A2 protein] (PMID 33511738)
- 1,2-bis(2-aminophenoxy)ethane N,N,N',N'-tetraacetic acid acetoxymethyl ester inhibits the reaction [Arachidonic Acid affects the localization of BAX protein] (PMID 19540902)
- 1,2-bis(2-aminophenoxy)ethane N,N,N',N'-tetraacetic acid acetoxymethyl ester inhibits the reaction [Cytochalasin B results in increased expression of BAX protein] (PMID 27640744)
- 1,2-bis(2-aminophenoxy)ethane N,N,N',N'-tetraacetic acid acetoxymethyl ester inhibits the reaction [evodiamine results in increased expression of BAX protein] (PMID 38878560)
- 1,2-bis(2-aminophenoxy)ethane N,N,N',N'-tetraacetic acid acetoxymethyl ester inhibits the reaction [Arachidonic Acid results in decreased expression of BCL2 protein] (PMID 19540902)
- 1,2-bis(2-aminophenoxy)ethane N,N,N',N'-tetraacetic acid acetoxymethyl ester inhibits the reaction [Cytochalasin B results in decreased expression of BCL2 protein] (PMID 27640744)
- 1,2-bis(2-aminophenoxy)ethane N,N,N',N'-tetraacetic acid acetoxymethyl ester inhibits the reaction [Arachidonic Acid results in decreased expression of BCL2L1 protein] (PMID 19540902)
- 1,2-bis(2-aminophenoxy)ethane N,N,N',N'-tetraacetic acid acetoxymethyl ester inhibits the reaction [Tetradecanoylphorbol Acetate results in increased phosphorylation of CAMK1 protein] (PMID 20590612)
- 1,2-bis(2-aminophenoxy)ethane N,N,N',N'-tetraacetic acid acetoxymethyl ester inhibits the reaction [rutacarpine results in increased phosphorylation of CAMK2A protein] (PMID 28025122)
- 1,2-bis(2-aminophenoxy)ethane N,N,N',N'-tetraacetic acid acetoxymethyl ester inhibits the reaction [Calcitriol affects the localization of CAMP protein] (PMID 19748465)
- 1,2-bis(2-aminophenoxy)ethane N,N,N',N'-tetraacetic acid acetoxymethyl ester inhibits the reaction [Cadmium results in increased cleavage of and results in increased activity of CASP12 protein] (PMID 19442655)
- 1,2-bis(2-aminophenoxy)ethane N,N,N',N'-tetraacetic acid acetoxymethyl ester inhibits the reaction [Arachidonic Acid results in increased degradation of CASP3 protein alternative form] (PMID 19540902)
- 1,2-bis(2-aminophenoxy)ethane N,N,N',N'-tetraacetic acid acetoxymethyl ester inhibits the reaction [Cadmium Chloride results in increased cleavage of and results in increased activity of CASP3 protein] (PMID 21544200)
- 1,2-bis(2-aminophenoxy)ethane N,N,N',N'-tetraacetic acid acetoxymethyl ester inhibits the reaction [Cadmium results in increased cleavage of and results in increased activity of CASP3 protein] (PMID 19442655)
- 1,2-bis(2-aminophenoxy)ethane N,N,N',N'-tetraacetic acid acetoxymethyl ester inhibits the reaction [Diclofenac results in increased activity of CASP3 protein] (PMID 26609140)
- 1,2-bis(2-aminophenoxy)ethane N,N,N',N'-tetraacetic acid acetoxymethyl ester inhibits the reaction [Gallic Acid results in increased cleavage of CASP3 protein] (PMID 27060209)
- 1,2-bis(2-aminophenoxy)ethane N,N,N',N'-tetraacetic acid acetoxymethyl ester inhibits the reaction [IFNG protein promotes the reaction [Diclofenac results in increased activity of CASP3 protein]] (PMID 26609140)
- 1,2-bis(2-aminophenoxy)ethane N,N,N',N'-tetraacetic acid acetoxymethyl ester inhibits the reaction [Pilocarpine results in increased activity of CASP3 protein] (PMID 19927300)
- 1,2-bis(2-aminophenoxy)ethane N,N,N',N'-tetraacetic acid acetoxymethyl ester inhibits the reaction [[TNF protein co-treated with IFNG protein] promotes the reaction [Diclofenac results in increased activity of CASP3 protein]] (PMID 26609140)
- 1,2-bis(2-aminophenoxy)ethane N,N,N',N'-tetraacetic acid acetoxymethyl ester inhibits the reaction [TNF protein promotes the reaction [Diclofenac results in increased activity of CASP3 protein]] (PMID 26609140)
- 1,2-bis(2-aminophenoxy)ethane N,N,N',N'-tetraacetic acid acetoxymethyl ester promotes the reaction [Desipramine results in increased cleavage of and results in increased activity of CASP3 protein] (PMID 18606486)
- 1,2-bis(2-aminophenoxy)ethane N,N,N',N'-tetraacetic acid acetoxymethyl ester inhibits the reaction [Gallic Acid results in increased cleavage of CASP9 protein] (PMID 27060209)
- 1,2-bis(2-aminophenoxy)ethane N,N,N',N'-tetraacetic acid acetoxymethyl ester inhibits the reaction [Benzo(a)pyrene results in increased expression of CCL1 mRNA] (PMID 16679317)
- 1,2-bis(2-aminophenoxy)ethane N,N,N',N'-tetraacetic acid acetoxymethyl ester inhibits the reaction [Benzo(a)pyrene results in increased secretion of CCL1 protein] (PMID 16679317)
- 1,2-bis(2-aminophenoxy)ethane N,N,N',N'-tetraacetic acid acetoxymethyl ester inhibits the reaction [Cadmium Chloride results in increased cleavage of CDH1 protein] (PMID 18791180)
- 1,2-bis(2-aminophenoxy)ethane N,N,N',N'-tetraacetic acid acetoxymethyl ester inhibits the reaction [tetramethylpyrazine results in increased activity of CFTR protein] (PMID 15763242)
- 1,2-bis(2-aminophenoxy)ethane N,N,N',N'-tetraacetic acid acetoxymethyl ester inhibits the reaction [Nicotine results in increased expression of CHRNA5 mRNA] (PMID 18450646)
- 1,2-bis(2-aminophenoxy)ethane N,N,N',N'-tetraacetic acid acetoxymethyl ester inhibits the reaction [Nicotine results in increased expression of CHRNA5 protein] (PMID 18450646)
- 1,2-bis(2-aminophenoxy)ethane N,N,N',N'-tetraacetic acid acetoxymethyl ester inhibits the reaction [Tobacco Smoke Pollution results in increased expression of CHRNA5 mRNA] (PMID 18450646)
- 1,2-bis(2-aminophenoxy)ethane N,N,N',N'-tetraacetic acid acetoxymethyl ester inhibits the reaction [Tobacco Smoke Pollution results in increased expression of CHRNA5 protein] (PMID 18450646)
- 1,2-bis(2-aminophenoxy)ethane N,N,N',N'-tetraacetic acid acetoxymethyl ester inhibits the reaction [Nicotine results in increased expression of CHRNA7 mRNA] (PMID 18450646)
- 1,2-bis(2-aminophenoxy)ethane N,N,N',N'-tetraacetic acid acetoxymethyl ester inhibits the reaction [Nicotine results in increased expression of CHRNA7 protein] (PMID 18450646)
- 1,2-bis(2-aminophenoxy)ethane N,N,N',N'-tetraacetic acid acetoxymethyl ester inhibits the reaction [Tobacco Smoke Pollution results in increased expression of CHRNA7 mRNA] (PMID 18450646)
- 1,2-bis(2-aminophenoxy)ethane N,N,N',N'-tetraacetic acid acetoxymethyl ester inhibits the reaction [Tobacco Smoke Pollution results in increased expression of CHRNA7 protein] (PMID 18450646)
- [1,2-bis(2-aminophenoxy)ethane N,N,N',N'-tetraacetic acid acetoxymethyl ester co-treated with Egtazic Acid] inhibits the reaction [COL6A3 gene mutant form results in increased susceptibility to Rotenone] (PMID 18435905)
- 1,2-bis(2-aminophenoxy)ethane N,N,N',N'-tetraacetic acid acetoxymethyl ester inhibits the reaction [COL6A3 gene mutant form results in increased susceptibility to Rotenone] (PMID 18435905)
- [Cyclosporine co-treated with 1,2-bis(2-aminophenoxy)ethane N,N,N',N'-tetraacetic acid acetoxymethyl ester co-treated with Egtazic Acid] inhibits the reaction [COL6A3 gene mutant form results in increased susceptibility to Rotenone] (PMID 18435905)
- 1,2-bis(2-aminophenoxy)ethane N,N,N',N'-tetraacetic acid acetoxymethyl ester inhibits the reaction [kaempferol results in increased secretion of CSF2 protein] (PMID 18346843)
- 1,2-bis(2-aminophenoxy)ethane N,N,N',N'-tetraacetic acid acetoxymethyl ester inhibits the reaction [Quercetin results in increased secretion of CSF2 protein] (PMID 18346843)
- 1,2-bis(2-aminophenoxy)ethane N,N,N',N'-tetraacetic acid acetoxymethyl ester inhibits the reaction [1-nitropyrene results in increased expression of CXCL8 mRNA] (PMID 24904980)
- 1,2-bis(2-aminophenoxy)ethane N,N,N',N'-tetraacetic acid acetoxymethyl ester inhibits the reaction [Neurotensin results in increased expression of CXCL8 mRNA] (PMID 17000667)
- 1,2-bis(2-aminophenoxy)ethane N,N,N',N'-tetraacetic acid acetoxymethyl ester inhibits the reaction [Nicotine promotes the reaction [IL1B protein results in increased expression of CXCL8 protein]] (PMID 22119045)
- 1,2-bis(2-aminophenoxy)ethane N,N,N',N'-tetraacetic acid acetoxymethyl ester inhibits the reaction [[PLA2G1B protein results in increased abundance of Calcium] which results in increased expression of CXCL8 protein] (PMID 15528384)
- 1,2-bis(2-aminophenoxy)ethane N,N,N',N'-tetraacetic acid acetoxymethyl ester inhibits the reaction [tert-Butylhydroperoxide results in increased secretion of CXCL8 protein] (PMID 17129690)
- 1,2-bis(2-aminophenoxy)ethane N,N,N',N'-tetraacetic acid acetoxymethyl ester inhibits the reaction [Benzo(a)pyrene results in increased expression of CYP1A1 mRNA] (PMID 16679317)
- 1,2-bis(2-aminophenoxy)ethane N,N,N',N'-tetraacetic acid acetoxymethyl ester inhibits the reaction [oltipraz results in increased expression of CYP1A1 mRNA] (PMID 11959854)
- 1,2-bis(2-aminophenoxy)ethane N,N,N',N'-tetraacetic acid acetoxymethyl ester inhibits the reaction [STO 609 results in increased activity of CYP1A1 protein] (PMID 18755850)
- 1,2-bis(2-aminophenoxy)ethane N,N,N',N'-tetraacetic acid acetoxymethyl ester inhibits the reaction [Tetrachlorodibenzodioxin results in increased activity of CYP1A1 protein] (PMID 18089838)
- 1,2-bis(2-aminophenoxy)ethane N,N,N',N'-tetraacetic acid acetoxymethyl ester inhibits the reaction [Tetrachlorodibenzodioxin results in increased expression of CYP1A1 mRNA] (PMID 18089838)
- 1,2-bis(2-aminophenoxy)ethane N,N,N',N'-tetraacetic acid acetoxymethyl ester inhibits the reaction [2,3,5-trichloro-6-phenyl-(1,4)benzoquinone results in increased expression of DDIT3 protein] (PMID 25950987)
- 1,2-bis(2-aminophenoxy)ethane N,N,N',N'-tetraacetic acid acetoxymethyl ester inhibits the reaction [Ursolic Acid results in increased expression of DDIT3 protein] (PMID 24802810)
- 1,2-bis(2-aminophenoxy)ethane N,N,N',N'-tetraacetic acid acetoxymethyl ester inhibits the reaction [EGF protein affects the localization of PRKCB protein] (PMID 17991733)
- 1,2-bis(2-aminophenoxy)ethane N,N,N',N'-tetraacetic acid acetoxymethyl ester inhibits the reaction [Diclofenac results in increased phosphorylation of EIF2AK3 protein] (PMID 26609140)
- 1,2-bis(2-aminophenoxy)ethane N,N,N',N'-tetraacetic acid acetoxymethyl ester inhibits the reaction [Lipids results in increased secretion of ELANE protein] (PMID 25920576)
- 1,2-bis(2-aminophenoxy)ethane N,N,N',N'-tetraacetic acid acetoxymethyl ester inhibits the reaction [N-Methylaspartate results in increased phosphorylation of ELAVL1 protein] (PMID 31945382)
- 1,2-bis(2-aminophenoxy)ethane N,N,N',N'-tetraacetic acid acetoxymethyl ester inhibits the reaction [Arachidonic Acid results in increased expression of FAS protein] (PMID 19720122)
- 1,2-bis(2-aminophenoxy)ethane N,N,N',N'-tetraacetic acid acetoxymethyl ester inhibits the reaction [Arachidonic Acid results in increased expression of FASLG protein] (PMID 19720122)
- 1,2-bis(2-aminophenoxy)ethane N,N,N',N'-tetraacetic acid acetoxymethyl ester inhibits the reaction [Tetradecanoylphorbol Acetate affects the localization of FOS protein] (PMID 20590612)
- 1,2-bis(2-aminophenoxy)ethane N,N,N',N'-tetraacetic acid acetoxymethyl ester inhibits the reaction [rutacarpine results in increased expression of HMOX1 mRNA] (PMID 28025122)
- 1,2-bis(2-aminophenoxy)ethane N,N,N',N'-tetraacetic acid acetoxymethyl ester inhibits the reaction [rutacarpine results in increased expression of HMOX1 protein] (PMID 28025122)
- 1,2-bis(2-aminophenoxy)ethane N,N,N',N'-tetraacetic acid acetoxymethyl ester inhibits the reaction [VEGFA protein results in increased expression of HMOX1 protein] (PMID 12788823)
- Calcimycin inhibits the reaction [1,2-bis(2-aminophenoxy)ethane N,N,N',N'-tetraacetic acid acetoxymethyl ester inhibits the reaction [VEGFA protein results in increased expression of HMOX1 protein]] (PMID 12788823)
- 1,2-bis(2-aminophenoxy)ethane N,N,N',N'-tetraacetic acid acetoxymethyl ester inhibits the reaction [2,3,5-trichloro-6-phenyl-(1,4)benzoquinone results in increased expression of HSP90B1 protein] (PMID 25950987)
- 1,2-bis(2-aminophenoxy)ethane N,N,N',N'-tetraacetic acid acetoxymethyl ester inhibits the reaction [2,3,5-trichloro-6-phenyl-(1,4)benzoquinone results in increased expression of HSPA5 protein] (PMID 25950987)
- 1,2-bis(2-aminophenoxy)ethane N,N,N',N'-tetraacetic acid acetoxymethyl ester inhibits the reaction [Ursolic Acid results in increased expression of HSPA5 protein] (PMID 24802810)
- 1,2-bis(2-aminophenoxy)ethane N,N,N',N'-tetraacetic acid acetoxymethyl ester inhibits the reaction [[Diclofenac co-treated with IFNG protein] results in increased phosphorylation of STAT1 protein] (PMID 26609140)
- 1,2-bis(2-aminophenoxy)ethane N,N,N',N'-tetraacetic acid acetoxymethyl ester inhibits the reaction [Particulate Matter results in increased expression of IL1A mRNA] (PMID 15613243)
- 1,2-bis(2-aminophenoxy)ethane N,N,N',N'-tetraacetic acid acetoxymethyl ester inhibits the reaction [IL1B protein results in increased expression of VCAM1 protein] (PMID 19281832)
- 1,2-bis(2-aminophenoxy)ethane N,N,N',N'-tetraacetic acid acetoxymethyl ester inhibits the reaction [ITGB2 protein results in increased activity of RAP1A protein] (PMID 16963453)
- 1,2-bis(2-aminophenoxy)ethane N,N,N',N'-tetraacetic acid acetoxymethyl ester inhibits the reaction [N-Formylmethionine Leucyl-Phenylalanine results in increased expression of ITGB2 protein] (PMID 16393473)
- 1,2-bis(2-aminophenoxy)ethane N,N,N',N'-tetraacetic acid acetoxymethyl ester inhibits the reaction [Tetradecanoylphorbol Acetate affects the localization of JUN protein] (PMID 20590612)
- 1,2-bis(2-aminophenoxy)ethane N,N,N',N'-tetraacetic acid acetoxymethyl ester inhibits the reaction [bisphenol A results in increased phosphorylation of MAP3K5 protein] (PMID 33039870)
- [1,2-bis(2-aminophenoxy)ethane N,N,N',N'-tetraacetic acid acetoxymethyl ester co-treated with Genistein] inhibits the reaction [Thapsigargin promotes the reaction [Homocysteine results in increased phosphorylation of MAPK1 protein]] (PMID 16251475)
- 1,2-bis(2-aminophenoxy)ethane N,N,N',N'-tetraacetic acid acetoxymethyl ester inhibits the reaction [2-(1'H-indole-3'-carbonyl)thiazole-4-carboxylic acid methyl ester results in increased phosphorylation of MAPK1 protein] (PMID 24469321)
- 1,2-bis(2-aminophenoxy)ethane N,N,N',N'-tetraacetic acid acetoxymethyl ester inhibits the reaction [3'-O-(4-benzoyl)benzoyladenosine 5'-triphosphate results in increased phosphorylation of MAPK1 protein] (PMID 25272052)
- 1,2-bis(2-aminophenoxy)ethane N,N,N',N'-tetraacetic acid acetoxymethyl ester inhibits the reaction [Cadmium Chloride results in increased phosphorylation of and results in increased activity of MAPK1 protein] (PMID 21544200)
- 1,2-bis(2-aminophenoxy)ethane N,N,N',N'-tetraacetic acid acetoxymethyl ester inhibits the reaction [Diclofenac results in increased phosphorylation of MAPK1 protein] (PMID 26609140)
- 1,2-bis(2-aminophenoxy)ethane N,N,N',N'-tetraacetic acid acetoxymethyl ester inhibits the reaction [Homocysteine results in increased phosphorylation of MAPK1 protein] (PMID 16251475)
- 1,2-bis(2-aminophenoxy)ethane N,N,N',N'-tetraacetic acid acetoxymethyl ester inhibits the reaction [Methylmercury Compounds results in increased activity of MAPK1 protein] (PMID 15712295)
- 1,2-bis(2-aminophenoxy)ethane N,N,N',N'-tetraacetic acid acetoxymethyl ester inhibits the reaction [Nicotine results in increased phosphorylation of MAPK1 protein] (PMID 22119045)
- 1,2-bis(2-aminophenoxy)ethane N,N,N',N'-tetraacetic acid acetoxymethyl ester inhibits the reaction [S100A4 protein results in increased phosphorylation of MAPK1 protein] (PMID 16948116)
- 1,2-bis(2-aminophenoxy)ethane N,N,N',N'-tetraacetic acid acetoxymethyl ester inhibits the reaction [Tetrachlorodibenzodioxin results in increased phosphorylation of MAPK1 protein] (PMID 24469321)
- 1,2-bis(2-aminophenoxy)ethane N,N,N',N'-tetraacetic acid acetoxymethyl ester inhibits the reaction [Tetradecanoylphorbol Acetate results in increased phosphorylation of MAPK1 protein] (PMID 20590612)
- 1,2-bis(2-aminophenoxy)ethane N,N,N',N'-tetraacetic acid acetoxymethyl ester inhibits the reaction [tributyltin results in increased phosphorylation of MAPK1 protein] (PMID 11042092)
- 1,2-bis(2-aminophenoxy)ethane N,N,N',N'-tetraacetic acid acetoxymethyl ester inhibits the reaction [Zinc Sulfate results in increased phosphorylation of MAPK1 protein] (PMID 15355987)
- 1,2-bis(2-aminophenoxy)ethane N,N,N',N'-tetraacetic acid acetoxymethyl ester inhibits the reaction [Cadmium Chloride results in increased phosphorylation of and results in increased activity of MAPK14 protein] (PMID 21544200)
- [1,2-bis(2-aminophenoxy)ethane N,N,N',N'-tetraacetic acid acetoxymethyl ester co-treated with Genistein] inhibits the reaction [Thapsigargin promotes the reaction [Homocysteine results in increased phosphorylation of MAPK3 protein]] (PMID 16251475)
- 1,2-bis(2-aminophenoxy)ethane N,N,N',N'-tetraacetic acid acetoxymethyl ester inhibits the reaction [2-(1'H-indole-3'-carbonyl)thiazole-4-carboxylic acid methyl ester results in increased phosphorylation of MAPK3 protein] (PMID 24469321)
- 1,2-bis(2-aminophenoxy)ethane N,N,N',N'-tetraacetic acid acetoxymethyl ester inhibits the reaction [3'-O-(4-benzoyl)benzoyladenosine 5'-triphosphate results in increased phosphorylation of MAPK3 protein] (PMID 25272052)
- 1,2-bis(2-aminophenoxy)ethane N,N,N',N'-tetraacetic acid acetoxymethyl ester inhibits the reaction [Cadmium Chloride results in increased phosphorylation of and results in increased activity of MAPK3 protein] (PMID 21544200)
- 1,2-bis(2-aminophenoxy)ethane N,N,N',N'-tetraacetic acid acetoxymethyl ester inhibits the reaction [Diclofenac results in increased phosphorylation of MAPK3 protein] (PMID 26609140)
- 1,2-bis(2-aminophenoxy)ethane N,N,N',N'-tetraacetic acid acetoxymethyl ester inhibits the reaction [Homocysteine results in increased phosphorylation of MAPK3 protein] (PMID 16251475)
- 1,2-bis(2-aminophenoxy)ethane N,N,N',N'-tetraacetic acid acetoxymethyl ester inhibits the reaction [Methylmercury Compounds results in increased activity of MAPK3 protein] (PMID 15712295)
- 1,2-bis(2-aminophenoxy)ethane N,N,N',N'-tetraacetic acid acetoxymethyl ester inhibits the reaction [Nicotine results in increased phosphorylation of MAPK3 protein] (PMID 22119045)
- 1,2-bis(2-aminophenoxy)ethane N,N,N',N'-tetraacetic acid acetoxymethyl ester inhibits the reaction [S100A4 protein results in increased phosphorylation of MAPK3 protein] (PMID 16948116)
- 1,2-bis(2-aminophenoxy)ethane N,N,N',N'-tetraacetic acid acetoxymethyl ester inhibits the reaction [Tetrachlorodibenzodioxin results in increased phosphorylation of MAPK3 protein] (PMID 24469321)
- 1,2-bis(2-aminophenoxy)ethane N,N,N',N'-tetraacetic acid acetoxymethyl ester inhibits the reaction [Tetradecanoylphorbol Acetate results in increased phosphorylation of MAPK3 protein] (PMID 20590612)
- 1,2-bis(2-aminophenoxy)ethane N,N,N',N'-tetraacetic acid acetoxymethyl ester inhibits the reaction [tributyltin results in increased phosphorylation of MAPK3 protein] (PMID 11042092)
- 1,2-bis(2-aminophenoxy)ethane N,N,N',N'-tetraacetic acid acetoxymethyl ester inhibits the reaction [Zinc Sulfate results in increased phosphorylation of MAPK3 protein] (PMID 15355987)
- 1,2-bis(2-aminophenoxy)ethane N,N,N',N'-tetraacetic acid acetoxymethyl ester inhibits the reaction [2-(1'H-indole-3'-carbonyl)thiazole-4-carboxylic acid methyl ester results in increased phosphorylation of MAPK8 protein] (PMID 24469321)
- 1,2-bis(2-aminophenoxy)ethane N,N,N',N'-tetraacetic acid acetoxymethyl ester inhibits the reaction [bisphenol A results in increased phosphorylation of MAPK8 protein] (PMID 33039870)
- 1,2-bis(2-aminophenoxy)ethane N,N,N',N'-tetraacetic acid acetoxymethyl ester inhibits the reaction [Cadmium Chloride results in increased phosphorylation of and results in increased activity of MAPK8 protein] (PMID 21544200)
- 1,2-bis(2-aminophenoxy)ethane N,N,N',N'-tetraacetic acid acetoxymethyl ester inhibits the reaction [evodiamine results in increased expression of MAPK8 protein modified form] (PMID 23774672)
- 1,2-bis(2-aminophenoxy)ethane N,N,N',N'-tetraacetic acid acetoxymethyl ester inhibits the reaction [Pilocarpine results in increased activity of MAPK8 protein] (PMID 19927300)
- 1,2-bis(2-aminophenoxy)ethane N,N,N',N'-tetraacetic acid acetoxymethyl ester inhibits the reaction [Tetrachlorodibenzodioxin results in increased phosphorylation of MAPK8 protein] (PMID 24469321)
- 1,2-bis(2-aminophenoxy)ethane N,N,N',N'-tetraacetic acid acetoxymethyl ester promotes the reaction [Desipramine results in increased phosphorylation of MAPK8 protein] (PMID 18606486)
- 1,2-bis(2-aminophenoxy)ethane N,N,N',N'-tetraacetic acid acetoxymethyl ester inhibits the reaction [Cadmium Chloride results in increased phosphorylation of and results in increased activity of MAPK9 protein] (PMID 21544200)
- 1,2-bis(2-aminophenoxy)ethane N,N,N',N'-tetraacetic acid acetoxymethyl ester inhibits the reaction [evodiamine results in increased expression of MAPK9 protein modified form] (PMID 23774672)
- 1,2-bis(2-aminophenoxy)ethane N,N,N',N'-tetraacetic acid acetoxymethyl ester inhibits the reaction [2-(1'H-indole-3'-carbonyl)thiazole-4-carboxylic acid methyl ester results in increased expression of MMP1 protein] (PMID 24469321)
- 1,2-bis(2-aminophenoxy)ethane N,N,N',N'-tetraacetic acid acetoxymethyl ester inhibits the reaction [Tetrachlorodibenzodioxin results in increased expression of MMP1 protein] (PMID 24469321)
- 1,2-bis(2-aminophenoxy)ethane N,N,N',N'-tetraacetic acid acetoxymethyl ester inhibits the reaction [S100A4 protein results in increased expression of MMP13 protein] (PMID 16948116)
- 1,2-bis(2-aminophenoxy)ethane N,N,N',N'-tetraacetic acid acetoxymethyl ester inhibits the reaction [Tetradecanoylphorbol Acetate results in increased activity of MMP9 protein] (PMID 20590612)
- 1,2-bis(2-aminophenoxy)ethane N,N,N',N'-tetraacetic acid acetoxymethyl ester inhibits the reaction [Tetradecanoylphorbol Acetate results in increased secretion of MMP9 protein] (PMID 20590612)
- 1,2-bis(2-aminophenoxy)ethane N,N,N',N'-tetraacetic acid acetoxymethyl ester inhibits the reaction [[Cadmium Chloride results in increased abundance of Cadmium] which results in increased expression of MTTP protein] (PMID 34516972)
